Pathway figure: Research Progress on Neuroprotection of Insulin-like Growth Factor-1 towards Glutamate-Induced Neurotoxicity
Paper: Research Progress on Neuroprotection of Insulin-like Growth Factor-1 towards Glutamate-Induced Neurotoxicity. Lijun Ge, et al. Cells. 2022 Feb;11(4):666. PMC8870287, F2
Automatic matches of the figure's words to Homo sapiens gene names (unchecked): IGF1R, IGF1, MTOR, BAD

Caption: Schematic diagram of commonly accepted IGF-signaling. The half-life and other biological activities of Insulin-like growth factor-1 (IGF-1) is regulated by binding to insulin growth factor binding protein (IGFBP), while free IGF-1 can bind specifically to the IGF1 receptor. Ligand binding to the α-subunit of the receptor leads to a conformational change in the β subunit, resulting in the activation of the receptor’s tyrosine kinase activity. Activated receptor phosphorylates several substrates, including insulin receptor substrates (IRSs) and Src homology and collagen family protein (SHC). Phospho-tyrosine residues in these substrates are recognized by certain Src homology 2 (SH2) domain-containing signaling molecules. These include phosphatidylinositol 3-kinase (PI 3-kinase), growth factor receptor-bound 2 (GRB2), and others. These bindings lead to the activation of downstream signaling pathways, PI3K/AKT/mTOR and Ras-mitogen-activated protein kinase (MAP kinase) pathway. Activation of these signaling pathways is required for the induction of various activities of IGF-1, including neuroprotection.
